Published model iCB925: Biomass and maintenance functions
Organism: an organism that the file does not name
1 reaction.
The model file names no subsystems; reactions are grouped by the subsystem or pathway that their identifiers have in BiGG, VMH, KEGG or MetaCyc, so a group may be only a fragment of its pathway.

1. ATP maintenance requirement, EC 3.6.1.15, 3.6.1.3, 3.6.1.5
   atp + h2o -> adp + h + pi  (cytoplasm)